APOA2: innate immunity interactions
Curated in InnateDB. Organism: Homo sapiens.

- APOA2 interacts with CATSPER1 (physical association). two hybrid, PMID 25416956